Pathway figure: Metabolic pathways in non-activated (A) and activated neutrophils (B)
Paper: Neutrophil Metabolic Shift during Their Lifecycle: Impact on Their Survival and Activation. Louise Injarabian, et al. Int J Mol Sci. 2020 Jan;21(1):287. PMC6981538, F2

Caption: Metabolic pathways in non-activated (A) and activated neutrophils (B). G6P—Glucose-6-phosphate; PPP—Pentose Phosphate Pathway; GLUT1—Glucose Transporter 1; SLC—Solute Carrier; OXPHOS—Oxidative Phosphorylation; G3P—Glycerol-3-Phosphate; F6P—Fructose-6-Phosphate; FAO—Fatty Acid Oxidation; TCA—Tricarboxylic Acid Cycle; NOX—NADPH Oxidase; ER—Endoplasmic Reticulum; NETs—Neutrophil Extracellular Traps.
